Automatic matches of the figure's words to Homo sapiens gene names (unchecked): TRA, TRB, TRD, TRG, CD80, CTLA4, PDCD1, RPL17, CD274

Caption: Immune checkpoint pathways in cancer. T-cell activation is modulated by inhibitory signals, including (Cytotoxic T-Lymphocyte-Associated Protein 4 (CTLA-4)—Cluster of Differentiation 80 (CD80) interactions between antigen-presenting cells and T lymphocytes, and PD-1–PD-L1 binding between T cells and tumor cells. Antibodies targeting CTLA-4 (ipilimumab, tremelimumab), PD-1 (nivolumab, pembrolizumab, cemiplimab, cosibelimab, retifanlimab, tislelizumab), and PD-L1 (atezolizumab, durvalumab, avelumab) restore antitumor immunity. Emerging bispecific agents such as tarlatamab are also shown. MHC—molecular histocompatibility complex; TCR—T-cell receptor; PD-1—Programmed cell death protein 1 (created with Biorender.com accessed on 20 September 2025)
Paper: Advances in Precision Oncology: From Molecular Profiling to Regulatory-Approved Targeted Therapies. Petar Brlek, et al. Cancers (Basel). 2025 Nov;17(21). PMC12607717, F3
Pathway figure: Immune checkpoint pathways in cancer
